MNXR160605: Poly 3 hydroxyalkanoate depolymerase Acetylthio C60

Reaction: C60 Medium chain length acetylthio Polyhydroxyalkanoate + H2O = Pre existent Polyhydroxyalkanoate granule + 3 Hydroxy 6acetylthiohexanoic acid
Not balanced or not checked.
Compounds:
- C60 Medium chain length acetylthio Polyhydroxyalkanoate (MNXM1092050; biggM:C60atPHA)
- H2O (WATER; mnx:WATER), H2O, charge 0, SMILES [H]O[H]
- Pre existent Polyhydroxyalkanoate granule (MNXM1092425; biggM:PHAg)
- 3 Hydroxy 6acetylthiohexanoic acid (MNXM1092435; biggM:R_3h6atha)

The same reaction in each source database:
- BiGG PHADPCT60 (Poly 3 hydroxyalkanoate depolymerase Acetylthio C60): H+ + Pre existent Polyhydroxyalkanoate granule + 3 Hydroxy 6acetylthiohexanoic acid = H2O H2O + C60 Medium chain length acetylthio Polyhydroxyalkanoate
